Top 18 overlapping canonical pathways visualized as a network, which shows each pathway as a single “node” colored proportionally to the Fisher’s Exact Test p-value, where brighter red indicates higher significance
Whole Genome Sequencing of Familial Non-Medullary Thyroid Cancer Identifies Germline Alterations in MAPK/ERK and PI3K/AKT Signaling Pathways. Aayushi Srivastava, et al. Biomolecules. 2019 Oct;9(10):605. PMC6843654, Figure 3

Top 18 overlapping canonical pathways visualized as a network, which shows each pathway as a single “node” colored proportionally to the Fisher’s Exact Test p-value, where brighter red indicates higher significance. Nodes marked with asterisk (*) belong to the group of GPCR and RTK mediated pathways.
